D-alanine biosynthesis in Pseudomonas fluorescens (strain ATCC BAA-477 / NRRL B-23932 / Pf-5)

Class: Amino-acid biosynthesis

Sub-pathway: D-alanine from L-alanine
Step 1 of 1: Alanine racemase, gene alr (PFL_6036), UniProt Q4K3T9, EC 5.1.1.1
  L-alanine = D-alanine [RHEA:20249]
  Cofactors: pyridoxal 5'-phosphate
  Function: Catalyzes the interconversion of L-alanine and D-alanine. May also act on other amino acids.
  Evidence for the pathway: by sequence model
